MNXR202952: reaction in the MetaNetX namespace

Reaction: adenylyl MoO3-molybdopterin cofactor = adenylyl MoO2(OH)-molybdopterin cofactor
Mass and charge balanced.
Compounds:
- adenylyl MoO3-molybdopterin cofactor (MNXM1564866; chebi:231441), C20H22MoN10O15P2S2, charge -4, SMILES NC1=NC2=C(N[C@H]3C4=C(S[Mo-2](=O)(=O)(=O)S4)[C@@H](COP(=O)([O-])OP(=O)([O-])OC[C@H]4O[C@@H](N5C=NC6=C5N=CN=C6N)[C@H](O)[C@@H]4O)O[C@H]3N2)C(=O)N1
- adenylyl MoO2(OH)-molybdopterin cofactor (MNXM1564867; chebi:231442), C20H22MoN10O15P2S2, charge -4, SMILES NC1=NC2=C(N[C@H]3C4=C(S[Mo-](=O)(=O)([O-])S4)[C@@H](COP(=O)([O-])OP(=O)([O-])OC[C@H]4O[C@@H](N5C=NC6=C5N=CN=C6N)[C@H](O)[C@@H]4O)O[C@H]3N2)C(=O)N1

The same reaction in each source database:
- Rhea 79031: adenylyl MoO3-molybdopterin cofactor = adenylyl MoO2(OH)-molybdopterin cofactor
